MMP23B: innate immunity interactions
Curated in InnateDB. Organism: Homo sapiens.

- EP300 interacts with MMP23B (physical association; MMP23B dna). chromatin immunoprecipitation assays, T cell, T-lymphocyte cell line, PMID 15286281